Organism: Xylella fastidiosa (strain M12)

Sub-pathway: pyridoxine 5'-phosphate from D-erythrose 4-phosphate
Step 5 of 5: Pyridoxine 5'-phosphate synthase, gene pdxJ (Xfasm12_0046), UniProt B0U2A9, EC 2.6.99.2
  3-amino-2-oxopropyl phosphate + 1-deoxy-D-xylulose 5-phosphate = pyridoxine 5'-phosphate + phosphate + 2 H2O + H(+) [RHEA:15265]
  Location: Cytoplasm
  Function: Catalyzes the complicated ring closure reaction between the two acyclic compounds 1-deoxy-D-xylulose-5-phosphate (DXP) and 3-amino-2-oxopropyl phosphate (1-amino-acetone-3-phosphate or AAP) to form pyridoxine 5'-phosphate (PNP) and inorganic phosphate.
  Evidence for the pathway: by sequence model

Pathway: pyridoxine 5'-phosphate biosynthesis (cofactor biosynthesis) in Xylella fastidiosa (strain M12).
